# nicotinamide D-ribonucleotide phosphoribohydrolase
KEGG reaction R01270

[Equation]
Nicotinamide D-ribonucleotide + H2O <=> Nicotinamide + D-Ribose 5-phosphate

[Compounds]
  H2O (C00001, H2O)
  D-Ribose 5-phosphate (C00117, C5H11O8P)
  Nicotinamide (C00153, C6H6N2O)
  Nicotinamide D-ribonucleotide (C00455, C11H15N2O8P)

[Substrate-product pairs]
  Nicotinamide / Nicotinamide D-ribonucleotide (RC00033)
  D-Ribose 5-phosphate / Nicotinamide D-ribonucleotide (RC00485)

[Pathways]
  Nicotinate and nicotinamide metabolism (map00760)

[Enzymes]
  NMN nucleosidase (EC 3.2.2.14)

[Cross-references]
  RHEA: 23143
